sma-16 (WB:WBGene00004868)
Organism: Caenorhabditis elegans
Type: Gene Ontology causal activity model

Annotated activities:
- WBGene00004868 acts causally upstream of or within nematode male tail tip morphogenesis [mutant phenotype: PMID 12717735]
- WBGene00004868 acts causally upstream of or within multicellular organism growth [mutant phenotype: PMID 12717735]